Organism: Homo sapiens
Source: CollecTRI
Content: signed transcription factor to target gene interactions collected from curated and text-mined resources

Targets with no sign in the literature, counted as activated by default (20):
- ANKRA2 (ankyrin repeat family A member 2): ExTRI; PMID 16166641
- ATP9A (ATPase phospholipid transporting 9A): ExTRI; PMID 12215433
- CIITA (class II major histocompatibility complex transactivator): ExTRI; PMID 10913187
- HLA-DMA (major histocompatibility complex, class II, DM alpha): TRRUST; PMID 11258423
- HLA-DMB (major histocompatibility complex, class II, DM beta): TRRUST; PMID 11258423
- HLA-DOA (major histocompatibility complex, class II, DO alpha): TRRUST; PMID 11258423
- HLA-DOB (major histocompatibility complex, class II, DO beta): ExTRI, NTNU curated, TRRUST; PMID 11258423, 12938212
- HLA-DPA1 (major histocompatibility complex, class II, DP alpha 1): TRRUST; PMID 11258423
- HLA-DPB1 (major histocompatibility complex, class II, DP beta 1): TRRUST; PMID 11258423
- HLA-DQA1 (major histocompatibility complex, class II, DQ alpha 1): TRRUST; PMID 11258423
- HLA-DQA2 (major histocompatibility complex, class II, DQ alpha 2): TRRUST; PMID 11258423
- HLA-DQB1 (major histocompatibility complex, class II, DQ beta 1): TRRUST; PMID 11258423
- HLA-DQB2 (major histocompatibility complex, class II, DQ beta 2): TRRUST; PMID 11258423
- HLA-DRA (major histocompatibility complex, class II, DR alpha): TRRUST; PMID 11258423
- HLA-DRB1 (major histocompatibility complex, class II, DR beta 1): TRRUST; PMID 11258423
- HLA-DRB3 (major histocompatibility complex, class II, DR beta 3): TRRUST; PMID 11258423
- HLA-DRB4 (major histocompatibility complex, class II, DR beta 4): TRRUST; PMID 11258423
- HLA-DRB5 (major histocompatibility complex, class II, DR beta 5): TRRUST; PMID 11258423
- HLA-E (major histocompatibility complex, class I, E): ExTRI, NTNU curated; PMID 10779326, 11258423, 12215433, 12618906, 16166641, 16236793, 7935401, 9806546
- IFNG (interferon gamma): ExTRI; PMID 19465385

Transcription factor: RFXANK (regulatory factor X associated ankyrin containing protein)
